Compound: Lactupicrin
KEGG compound C09490

## Properties
  Formula: C23H22O7
  Exact mass: 410.1366
  Mol weight: 410.4166

## Classification
  Phytochemical compounds > Terpenoids > Sesquiterpenoids (C15) > Guaianolide

## Cross-references
  CAS: 65725-11-3
  PubChem: 11681
  ChEBI: 6360
  KNApSAcK: C00003312
  3DMET: B03016
  NIKKAJI: J1.583.455B
